Pathway figure: Proposed metabolic pathway and labeling of sulfur compounds, 2,3-pentanedione, and degradation intermediates produced by G
Paper: Evidence for Distinct l-Methionine Catabolic Pathways in the Yeast Geotrichum candidum and the Bacterium Brevibacterium linens. Kenza Arfi, et al. Appl Environ Microbiol. 2006 Mar;72(3):2155-2162. PMC1393222, F3

Caption: Proposed metabolic pathway and labeling of sulfur compounds, 2,3-pentanedione, and degradation intermediates produced by G. candidum and B. linens. Identified intermediates and end products are enclosed in boxes. Dashed lines indicate that both chemical and enzymatic reactions are involved. Gc, G. candidum; Bl, B. linens; ATase, aminotransferase; Red, reduction step; Ox., oxidation step; CoA, coenzyme A; TPP, thiamine pyrophosphate.
